CUL1: innate immunity interactions
Curated in InnateDB. Organism: Homo sapiens.

- CAND1 physically associates with CUL1 (physical association). anti tag coimmunoprecipitation, epithelial cell, embryonic kidney cell line, PMID 21145461
- COPS5 physically associates with CUL1 (physical association). anti tag coimmunoprecipitation, epithelial cell, embryonic kidney cell line, PMID 21145461
- COPS6 physically associates with CUL1 (physical association). anti tag coimmunoprecipitation, epithelial cell, embryonic kidney cell line, PMID 21145461
- CUL1 physically associates with BTRC (physical association). anti tag coimmunoprecipitation, epithelial cell, embryonic kidney cell line, PMID 21145461
- CUL1 physically associates with CAND1 (physical association). anti tag coimmunoprecipitation, epithelial cell, embryonic kidney cell line, PMID 21145461
- CUL1 physically associates with COPS5 (physical association). anti tag coimmunoprecipitation, epithelial cell, embryonic kidney cell line, PMID 21145461
- CUL1 physically associates with FBXL15 (physical association). anti tag coimmunoprecipitation, epithelial cell, embryonic kidney cell line, PMID 21145461
- CUL1 physically associates with FBXL18 (physical association). anti tag coimmunoprecipitation, epithelial cell, embryonic kidney cell line, PMID 21145461
- CUL1 physically associates with FBXO11 (physical association). anti tag coimmunoprecipitation, epithelial cell, embryonic kidney cell line, PMID 21145461
- CUL1 physically associates with FBXO17 (physical association). anti tag coimmunoprecipitation, epithelial cell, embryonic kidney cell line, PMID 21145461
- CUL1 physically associates with FBXO21 (physical association). anti tag coimmunoprecipitation, epithelial cell, embryonic kidney cell line, PMID 21145461
- CUL1 physically associates with FBXO22 (physical association). anti tag coimmunoprecipitation, epithelial cell, embryonic kidney cell line, PMID 21145461
- CUL1 physically associates with FBXO3 (physical association). anti tag coimmunoprecipitation, epithelial cell, embryonic kidney cell line, PMID 21145461
- CUL1 physically associates with FBXO7 (physical association). anti tag coimmunoprecipitation, epithelial cell, embryonic kidney cell line, PMID 21145461
- CUL1 physically associates with FBXO9 (physical association). anti tag coimmunoprecipitation, epithelial cell, embryonic kidney cell line, PMID 21145461
- CUL1 physically associates with FBXW11 (physical association). anti tag coimmunoprecipitation, epithelial cell, embryonic kidney cell line, PMID 21145461
- CUL1 physically associates with FBXW2 (physical association). anti tag coimmunoprecipitation, epithelial cell, embryonic kidney cell line, PMID 21145461
- CUL1 physically associates with SKP1 (physical association). anti tag coimmunoprecipitation, epithelial cell, embryonic kidney cell line, PMID 21145461
- CUL1 physically associates with SKP2 (physical association). anti tag coimmunoprecipitation, epithelial cell, embryonic kidney cell line, PMID 21145461
- CUL1 physically associates with cops5 (physical association). anti tag coimmunoprecipitation, epithelial cell, embryonic kidney cell line, PMID 21145461
- DCUN1D1 physically associates with CUL1 (physical association). anti tag coimmunoprecipitation, epithelial cell, embryonic kidney cell line, PMID 21145461
- NEDD8 physically associates with CUL1 (physical association). anti tag coimmunoprecipitation, epithelial cell, embryonic kidney cell line, PMID 21145461
- PTGS2 physically associates with CUL1 (physical association). coimmunoprecipitation, epithelial cell, cervical cancer cell line, PMID 17429597